HHO1_DSB_repair
GO-CAM causal activity model. Organism: Saccharomyces cerevisiae S288C.

Activities:
1. activity of HHO1 [mutant phenotype: PMID 31821952]
   is causally upstream of or within regulation of double-strand break repair [mutant phenotype: PMID 31821952]

Gene products: HHO1